MNXR113544: 4-aminobutyrate--pyruvate transaminase

Reaction: L-alanine + succinate semialdehyde = 4-aminobutanoate + pyruvate
Mass and charge balanced.
EC numbers: 2.6.1.-; 2.6.1.19 (4-aminobutyrate--2-oxoglutarate transaminase); 2.6.1.96 (4-aminobutyrate--pyruvate transaminase)

The same reaction in each source database:
- BiGG A4PA: L-Alanine + Succinic semialdehyde = 4-Aminobutanoate + Pyruvate
- BiGG ABPTA_m (4-aminobutyrate--pyruvate transaminase): L-Alanine + Succinic semialdehyde = 4-Aminobutanoate + Pyruvate
- KEGG R10178 (4-aminobutanoate:pyruvate aminotransferase): 4-Aminobutanoate + Pyruvate <=> Succinate semialdehyde + L-Alanine
- MetaCyc RXN-6902: 4-aminobutanoate + pyruvate <=> succinate semialdehyde + L-alanine
- Rhea 32263: 4-aminobutanoate + pyruvate = succinate semialdehyde + L-alanine
- ModelSEED rxn24212 (4-aminobutyrate transaminase (pyruvate dependent); 4-aminobutanoate:pyruvate aminotransferase; RXN-6902.c): Pyruvate + GABA = L-Alanine + 4-Oxobutanoate
- ModelSEED rxn24213 (4-aminobutyrate transaminase (pyruvate dependent); 4-aminobutanoate:pyruvate aminotransferase; RXN-6902.m): Pyruvate + GABA = L-Alanine + 4-Oxobutanoate
- ModelSEED rxn28328 (RXN-6902.d; 4-aminobutanoate:pyruvate aminotransferase; 4-aminobutyrate transaminase (pyruvate dependent)): Pyruvate + GABA = L-Alanine + 4-Oxobutanoate
